A KEGG ortholog group

## Pathways
ABC transporters (map02010)

## Functional classification
KEGG Orthology (KO) > Brite Hierarchies > Protein families: signaling and cellular processes > Transporters
Transporters > ABC transporters, prokaryotic type > Saccharide, polyol, and lipid transporters > gamma-Hexachlorocyclohexane transporter
Transporters > ABC transporters, prokaryotic type > Saccharide, polyol, and lipid transporters > Phospholipid transporter
Transporters > ABC transporters, prokaryotic type > Saccharide, polyol, and lipid transporters > Mce system transporter

This ortholog is phospholipid/cholesterol/gamma-HCH transport system substrate-binding protein.
KEGG ortholog K02067
Symbol: mlaD, linM

## Genes in model organisms
Escherichia coli K-12 MG1655: mlaD
Mycobacterium tuberculosis H37Rv: mce1A, mce1B, mce1C, mce1D, lprK, mce1F, mce2A, mce2C, mce2D, lprL, mce2F, mce3A, mce3B, mce3C, mce3D, lprM, mce3F, mce4F, lprN, mce4D, mce4C, mce4B, mce4A
Pseudomonas aeruginosa PAO1: PA3213, PA4454
Synechocystis sp. PCC 6803: ycf22, sll0752

## Cross-references
COG: COG1463
TC: 3.A.1.27

## References
Malinverni JC and Silhavy TJ. An ABC transport system that maintains lipid asymmetry in the gram-negative outer membrane. Proc Natl Acad Sci U S A 106:8009-14 (2009) doi:10.1073/pnas.0903229106
Thong S et al. Defining key roles for auxiliary proteins in an ABC transporter that maintains bacterial outer membrane lipid asymmetry. Elife 5:e19042 (2016) doi:10.7554/eLife.19042
